Kinetic measurements of one enzymatic reaction
Homo sapiens: ceramidase (EC 3.5.1.23), ACER2 (Q5QJU3). Source: Substrate specificity, membrane topology, and activity regulation of human alkaline ceramidase 2 (ACER2) (PMID 20089856).
  - forward direction; activated by Ca2+; rate law Michaelis-Menten; recombinant; pH 9, 37 °C; concentration(Nervonoylsphingosine) 2.5e-05 to 0.0005 M, Vmax/Km(Nervonoylsphingosine) 5.5e-06 ± 1e-06 l g^-1 s^-1, Vmax 4.512e-10 ± 6.3e-11 mol s^-1 g^-1, Km(Nervonoylsphingosine) 8.14e-05 ± 1.021e-05 M, concentration(Ca2+) 0.001 M

Reaction: H2O + Nervonoylsphingosine <-> Sphingosine + Nervonic acid (SABIO-RK)